Nuclear factor erythroid 2-related factor 1 (gene NFE2L1, UniProt Q14494, HMDBP08661, locus 17q21.3); also called Locus control region-factor 1, NF-E2-related factor 1, NFE2-related factor 1, Nuclear factor, erythroid derived 2, like 1, TCF-11, Transcription factor 11, Transcription factor HBZ17, Transcription factor LCR-F1

Organism: Homo sapiens
Location: Nucleus
General function: Involved in sequence-specific DNA binding transcription factor activity
Specific function: Activates erythroid-specific, globin gene expression
Domains: bZIP_1 (PF00170)

Associated metabolites
Heme

Gene Ontology
Function: dna binding; nucleic acid binding; sequence-specific dna binding; sequence-specific dna binding transcription factor activity; protein dimerization activity; protein binding; binding
Process: regulation of transcription, dna-dependent; regulation of transcription; regulation of gene expression; regulation of macromolecule metabolic process; regulation of metabolic process; regulation of biological process; biological regulation

References
PMID 15489334, PMID 17693683, PMID 8248256, PMID 8001966, PMID 8036168